Regulated entity: MAPT
Type: protein
Organism: Homo sapiens
Identifier: P10636-2
Protein name: Microtubule-associated protein tau

Curated causal relations that act on it:
MAPK3 (Mitogen-activated protein kinase 3) down-regulates the activity of MAPT by phosphorylation at Ser267 (RVQSKIGsLDNITHV).
  Evidence (PMID 10090741; in vitro): We have studied the relationship between the phosphorylation oftau by several kinases (MARK, PKA, MAPK, GSK3) and its assembly into PHFs. By contrast, MARK and PKA phosphorylate several sites within the repeats (notably theKXGS motifs including Ser262, Ser324, and Ser356, plus Ser320); in addition PKA phosphorylates somesites in the flanking domains, notably Ser214. This type of phosphorylation strongly reduces tau's affinityfor microtubules, and at the same time inhibits tau's assembly into PHFs.

MARK2 (Serine/threonine-protein kinase MARK2) down-regulates the activity of MAPT by phosphorylation at Ser267 (RVQSKIGsLDNITHV), Ser324 (RHLSNVSsTGSIDMV).
  Evidence (PMID 10090741; in vitro): We have studied the relationship between the phosphorylation oftau by several kinases (MARK, PKA, MAPK, GSK3) and its assembly into PHFs. By contrast, MARK and PKA phosphorylate several sites within the repeats (notably theKXGS motifs including Ser262, Ser324, and Ser356, plus Ser320); in addition PKA phosphorylates somesites in the flanking domains, notably Ser214. This type of phosphorylation strongly reduces tau's affinityfor microtubules, and at the same time inhibits tau's assembly into PHFs.

PRKAA1 (5'-AMP-activated protein kinase catalytic subunit alpha-1) down-regulates the activity of MAPT by phosphorylation at Ser267 (RVQSKIGsLDNITHV).
  Evidence (PMID 10090741; in vitro): We have studied the relationship between the phosphorylation oftau by several kinases (MARK, PKA, MAPK, GSK3) and its assembly into PHFs. By contrast, MARK and PKA phosphorylate several sites within the repeats (notably theKXGS motifs including Ser262, Ser324, and Ser356, plus Ser320); in addition PKA phosphorylates somesites in the flanking domains, notably Ser214. This type of phosphorylation strongly reduces tau's affinityfor microtubules, and at the same time inhibits tau's assembly into PHFs.

PRKCA (Protein kinase C alpha type) down-regulates the activity of MAPT by phosphorylation at Ser324 (RHLSNVSsTGSIDMV).
  Evidence (PMID 10090741; in vitro): We have studied the relationship between the phosphorylation oftau by several kinases (MARK, PKA, MAPK, GSK3) and its assembly into PHFs. By contrast, MARK and PKA phosphorylate several sites within the repeats (notably theKXGS motifs including Ser262, Ser324, and Ser356, plus Ser320); in addition PKA phosphorylates somesites in the flanking domains, notably Ser214. This type of phosphorylation strongly reduces tau's affinityfor microtubules, and at the same time inhibits tau's assembly into PHFs.

PRKCB (Protein kinase C beta type) down-regulates the activity of MAPT by phosphorylation at Ser324 (RHLSNVSsTGSIDMV).
  Evidence (PMID 10090741; in vitro): We have studied the relationship between the phosphorylation oftau by several kinases (MARK, PKA, MAPK, GSK3) and its assembly into PHFs. By contrast, MARK and PKA phosphorylate several sites within the repeats (notably theKXGS motifs including Ser262, Ser324, and Ser356, plus Ser320); in addition PKA phosphorylates somesites in the flanking domains, notably Ser214. This type of phosphorylation strongly reduces tau's affinityfor microtubules, and at the same time inhibits tau's assembly into PHFs.

PRKCE (Protein kinase C epsilon type) down-regulates the activity of MAPT by phosphorylation at Ser324 (RHLSNVSsTGSIDMV).
  Evidence (PMID 10090741; in vitro): We have studied the relationship between the phosphorylation oftau by several kinases (MARK, PKA, MAPK, GSK3) and its assembly into PHFs. By contrast, MARK and PKA phosphorylate several sites within the repeats (notably theKXGS motifs including Ser262, Ser324, and Ser356, plus Ser320); in addition PKA phosphorylates somesites in the flanking domains, notably Ser214. This type of phosphorylation strongly reduces tau's affinityfor microtubules, and at the same time inhibits tau's assembly into PHFs.

PRKCG (Protein kinase C gamma type) down-regulates the activity of MAPT by phosphorylation at Ser324 (RHLSNVSsTGSIDMV).
  Evidence (PMID 10090741; in vitro): We have studied the relationship between the phosphorylation oftau by several kinases (MARK, PKA, MAPK, GSK3) and its assembly into PHFs. By contrast, MARK and PKA phosphorylate several sites within the repeats (notably theKXGS motifs including Ser262, Ser324, and Ser356, plus Ser320); in addition PKA phosphorylates somesites in the flanking domains, notably Ser214. This type of phosphorylation strongly reduces tau's affinityfor microtubules, and at the same time inhibits tau's assembly into PHFs.

PRKCI (Protein kinase C iota type) down-regulates the activity of MAPT by phosphorylation at Ser324 (RHLSNVSsTGSIDMV).
  Evidence (PMID 10090741; in vitro): We have studied the relationship between the phosphorylation oftau by several kinases (MARK, PKA, MAPK, GSK3) and its assembly into PHFs. By contrast, MARK and PKA phosphorylate several sites within the repeats (notably theKXGS motifs including Ser262, Ser324, and Ser356, plus Ser320); in addition PKA phosphorylates somesites in the flanking domains, notably Ser214. This type of phosphorylation strongly reduces tau's affinityfor microtubules, and at the same time inhibits tau's assembly into PHFs.

PRKCZ (Protein kinase C zeta type) down-regulates the activity of MAPT by phosphorylation at Ser324 (RHLSNVSsTGSIDMV).
  Evidence (PMID 10090741; in vitro): We have studied the relationship between the phosphorylation oftau by several kinases (MARK, PKA, MAPK, GSK3) and its assembly into PHFs. By contrast, MARK and PKA phosphorylate several sites within the repeats (notably theKXGS motifs including Ser262, Ser324, and Ser356, plus Ser320); in addition PKA phosphorylates somesites in the flanking domains, notably Ser214. This type of phosphorylation strongly reduces tau's affinityfor microtubules, and at the same time inhibits tau's assembly into PHFs.